cardiac and hematopoietic progenitor differentiation enabled by atf3 Drer
GO-CAM causal activity model. Organism: Danio rerio.
Gene products: atf3

Activities:
1. activity of atf3 [mutant phenotype: PMID 32494702]
   is causally upstream of or within cardiac muscle cell myoblast differentiation [mutant phenotype: PMID 32494702]
2. activity of atf3 [mutant phenotype: PMID 32494702]
   is causally upstream of or within hematopoietic progenitor cell differentiation [mutant phenotype: PMID 32494702]